# 1,4-beta-mannosyl-N-acetylglucosamine phosphorylase
EC 2.4.1.320
Class: Transferases > Glycosyltransferases > Hexosyltransferases
Systematic name: 4-O-beta-D-mannopyranosyl-N-acetyl-D-glucosamine:phosphate alpha-D-mannosyltransferase
Also called: BT1033

## Reaction
- 4-O-beta-D-mannopyranosyl-N-acetyl-D-glucosamine + phosphate = N-acetyl-D-glucosamine + alpha-D-mannose 1-phosphate

## Reactions in KEGG
- beta-D-Mannosyl-1,4-N-acetyl-D-glucosamine + Orthophosphate <=> N-Acetyl-D-glucosamine + D-Mannose 1-phosphate (R10829)

## Substrates
- 4-O-beta-D-mannopyranosyl-N-acetyl-D-glucosamine; phosphate

## Products
- N-acetyl-D-glucosamine; alpha-D-mannose 1-phosphate

## Comment
- The enzyme isolated from the anaerobic bacterium Bacteroides thetaiotaomicron is involved in the degradation of host-derived N-glycans.

## Orthologs
- beta-1,4-mannooligosaccharide/beta-1,4-mannosyl-N-acetylglucosamine phosphorylase (mp2, K18785)

## History
- EC 2.4.1.320 created 2014

## References
- Nihira T et al. Discovery of beta-1,4-D-mannosyl-N-acetyl-D-glucosamine phosphorylase involved in the metabolism of N-glycans. J Biol Chem 288:27366-74 (2013) PMID:23943617
